Tmem14c (MGI:MGI:1913404)
GO-CAM causal activity model. Organism: Mus musculus.

Annotated activities:
- Tmem14c acts causally upstream of or within heme biosynthetic process [PMID 25157825]
- Tmem14c acts causally upstream of or within mitochondrial transport (primary input protoporphyrinogen) [PMID 25157825]
- Tmem14c acts causally upstream of or within erythrocyte differentiation [PMID 25157825]
Other statements:
- Tmem14c (located in mitochondrial inner membrane) [PMID 25157825]
- Tmem14c (located in mitochondrion (part of brain)) [PMID 14651853]
- Tmem14c (located in mitochondrion (part of liver)) [PMID 14651853]
- Tmem14c (located in mitochondrion (part of metanephros)) [PMID 14651853]
- Tmem14c (located in mitochondrion) [PMID 18614015]